gfi1ab (ZFIN:ZDB-GENE-040116-8)
GO-CAM causal activity model. Organism: Danio rerio.

Annotated activities:
- gfi1ab acts causally upstream of or within peripheral nervous system development [expression pattern: PMID 14678828]